Ortholog: ATP-binding cassette, subfamily C, type I secretion system permease/ATPase
KEGG ortholog K12536
Symbol: hasD, prtD, aprD, rsaD, prsD, eexD

## Pathways
- ABC transporters (map02010)

## Functional classification
- KEGG Orthology (KO) > Brite Hierarchies > Protein families: signaling and cellular processes > Transporters
- KEGG Orthology (KO) > Brite Hierarchies > Protein families: signaling and cellular processes > Secretion system
- Transporters > ABC transporters, eukaryotic type > ABCC (CFTR/MRP) subfamily > ABCC-BAC subgroup
- Secretion system > Type I secretion system > Multiple protein transporter

## Genes in model organisms
- Pseudomonas aeruginosa PAO1: aprD, hasD

## Cross-references
- COG: COG4618
- TC: 3.A.1.110

## References
- Akatsuka H et al. Lipase secretion by bacterial hybrid ATP-binding cassette exporters: molecular recognition of the LipBCD, PrtDEF, and HasDEF exporters. J Bacteriol 179:4754-60 (1997) PMID:9244262
- Duong F et al. Sequence of a cluster of genes controlling synthesis and secretion of alkaline protease in Pseudomonas aeruginosa: relationships to other secretory pathways. Gene 121:47-54 (1992) PMID:1427098
- Awram P and Smit J. The Caulobacter crescentus paracrystalline S-layer protein is secreted by an ABC transporter (type I) secretion apparatus. J Bacteriol 180:3062-9 (1998) PMID:9620954
- York GM and Walker GC. The Rhizobium meliloti exoK gene and prsD/prsE/exsH genes are components of independent degradative pathways which contribute to production of low-molecular-weight succinoglycan. Mol Microbiol 25:117-34 (1997) doi:10.1046/j.1365-2958.1997.4481804.x
- Gimmestad M et al. Identification and characterization of an Azotobacter vinelandii type I secretion system responsible for export of the AlgE-type mannuronan C-5-epimerases. J Bacteriol 188:5551-60 (2006) doi:10.1128/JB.00236-06
